# Xanthine phosphoribosyltransferase (gpt, b0238, UniProt P0A9M5); also called Xanthine-guanine phosphoribosyltransferase, XGPRT

Organism: Escherichia coli K-12 MG1655
EC: 2.4.2.-, 2.4.2.22
Location: Cell inner membrane; Peripheral membrane protein (Probable)
General function: Involved in nucleoside metabolic process
Specific function: Acts on guanine, xanthine and to a lesser extent hypoxanthine

## Metabolites
Guanine; Guanosine monophosphate; Hypoxanthine; Inosinic acid; Phosphoribosyl pyrophosphate; Pyrophosphate; Xanthine; Xanthylic acid

## Gene Ontology
Process: cellular nitrogen compound metabolic process; metabolic process; nitrogen compound metabolic process; nucleobase, nucleoside and nucleotide metabolic process; nucleobase, nucleoside, nucleotide and nucleic acid metabolic process; nucleoside metabolic process

## References
PMID 9278503, PMID 3886014, PMID 16738553, PMID 6396164, PMID 6100966, PMID 6397401, PMID 6324103, PMID 6324102, PMID 3540961, PMID 8812991, PMID 9100006, PMID 9743633